Pathway figure: Based on network pharmacology method to discovered the targets and therapeutic mechanism of Paederia scandens against nonalcoholic fatty liver disease in chicken
Paper: PMC7772706
Automatic matches of the figure's words to Homo sapiens gene names (unchecked): SP1, PODXL, SP2, SKI, SF, RALA, AHNAK, RILP, RHOA, SEA, AHI1, SM2, NEB, TIRAP, MYC, IL1B, TRAF6, MAFK, 100187907, GAPDH, TRADD, CASP7, FADD, NLRP3, NAIP
